Ortholog: Pseudomonas phage homing endonuclease
KEGG ortholog K27532
